MRPS5 (Homo sapiens): relations recorded in Comparative Toxicogenomics Database
Pathway Commons computed the links between genes from records about chemicals. Many just mean that two genes share a chemical or a treatment in the cited papers.

MRPS5 has its expression controlled by INS [PMID 28628672].
MRPS5 has its state changed by AQP7 [PMID 11972053, 32406909]; AQP9 [PMID 11972053, 19341753, 32406909]; AS3MT [PMID 28537708, 32406909]; CTSL [PMID 23968587, 32406909]; GSTO1 [PMID 16930657, 32406909]; PNP [PMID 12928150, 19248796, 32406909]; SLCO1B1 [PMID 16479312, 32406909].
MRPS5 is affected by 1-chloro-2,4-dinitrobenzene; 3-isobutyl-1-methyl-7H-xanthine [PMID 28628672]; Arsenic [PMID 28242323]; CGP 52608 [PMID 28238834]; arsenite(3-) [PMID 32406909]; atrazine [PMID 22378314]; bisphenol A [PMID 21786754, 30903817]; bisphenol F [PMID 28628672]; bortezomib [PMID 20977926]; caffeine [PMID 31195006]; dexamethasone [PMID 28628672]; hydralazine [PMID 17183730]; indometacin [PMID 28628672]; paracetamol [PMID 25704631, 29067470]; ribonucleotide; trichostatin A [PMID 28542535]; tunicamycin [PMID 22378314]; valproic acid [PMID 17183730, 23179753, 27188386]; vorinostat [PMID 27188386].
MRPS5 is in a complex with G3BP1; RORA.